MNXR206026: reaction in the MetaNetX namespace

Reaction: PMF [side 1] + Lysyl-Glutaminyl-Phenylalanine [side 1] = PMF [side 2] + Lysyl-Glutaminyl-Phenylalanine [side 2]
Mass and charge balanced. Transport between compartments.

The same reaction in each source database:
- VMH LYSGLNPHEt: h [extracellular] + Lysyl-Glutaminyl-Phenylalanine [extracellular] => h [cytosol] + Lysyl-Glutaminyl-Phenylalanine [cytosol]
